Calcium signaling pathway
Signed signalling graph, receptors to effectors. Organism: Homo sapiens.

CAMK4 CALML6 (any of CAMK4, CAMK2A, CAMK2B, CAMK2D, CAMK2G, CALML6, CALML5, CALM1, CALM2, CALM3, CALML3) activates (+) MYLK4; ADCY1; PDE1A
PPP3CA CALML6 (any of PPP3CA, PPP3CB, PPP3CC, PPP3R1, PPP3R2, CALML6, CALML5, CALM1, CALM2, CALM3, CALML3) activates (+) MYLK4; ADCY1; PDE1A
CD38 activates (+) nicotinic acid-adenine dinucleotide phosphate; NADH; ATP
PHKA1 CALML6 (any of PHKA1, PHKA2, PHKB, PHKG1, PHKG2, CALML6, CALML5, CALM1, CALM2, CALM3, CALML3) activates (+) MYLK4; ADCY1; PDE1A
NOS1 CALML6 (any of NOS1, NOS2, NOS3, CALML6, CALML5, CALM1, CALM2, CALM3, CALML3) activates (+) MYLK4; ADCY1; PDE1A
ADCY1 (any of ADCY1, ADCY3, ADCY8) activates (+) cAMP biosynthesis
SLC8A2 (any of SLC8A2, SLC8A1, SLC8A3) activates (+) sodium atom
PLCE1 activates (+) 3',5'-cyclic AMP
SPHK2 (any of SPHK2, SPHK1) activates (+) sphingosine 1-phosphate

Genes (180): ADCY1, ADCY2, ADCY3, ADCY4, ADCY7, ADCY8, ADCY9, ADORA2A, ADORA2B, ADRA1A, ADRA1B, ADRA1D, ADRB1, ADRB2, ADRB3, AGTR1, ATP2A1, ATP2A2, ATP2A3, ATP2B1, ATP2B2, ATP2B3, ATP2B4, AVPR1A, AVPR1B, BDKRB1, BDKRB2, CACNA1A, CACNA1B, CACNA1C, CACNA1D, CACNA1E, CACNA1F, CACNA1G, CACNA1H, CACNA1I, CACNA1S, CALM1, CALM2, CALM3, CALML3, CALML5, CALML6, CAMK2A, CAMK2B, CAMK2D, CAMK2G, CAMK4, CCKAR, CCKBR, CD38, CHRM1, CHRM2, CHRM3, CHRM5, CHRNA7, CYSLTR1, CYSLTR2, DRD1, DRD5, EDNRA, EDNRB, EGFR, ERBB2, ERBB3, ERBB4, F2R, GNA11, GNA14, GNA15, GNAL, GNAQ, GNAS, GRIN1, GRIN2A, GRIN2C, GRIN2D, GRM1, GRM5, GRPR, HRH1, HRH2, HTR2A, HTR2B, HTR2C, HTR4, HTR5A, HTR6, HTR7, ITPKA, ITPKB, ITPKC, ITPR1, ITPR2, ITPR3, LHCGR, LOC102723407, LTB4R2, MYLK, MYLK2, MYLK3, MYLK4, NOS1, NOS2, NOS3, NTSR1, ORAI1, ORAI2, ORAI3, OXTR, P2RX1, P2RX2, P2RX3, P2RX4, P2RX5, P2RX6, P2RX7, PDE1A, PDE1B, PDE1C, PDGFRA, PDGFRB, PHKA1, PHKA2, PHKB, PHKG1, PHKG2, PLCB1, PLCB2, PLCB3, PLCB4, PLCD1, PLCD3, PLCD4, PLCE1, PLCG1, PLCG2, PLCZ1, PLN, PPIF, PPP3CA, PPP3CB, PPP3CC, PPP3R1, PPP3R2, PRKACA, PRKACB, PRKACG, PRKCA, PRKCB, PRKCG, PTAFR, PTGER1, PTGER3, PTGFR, PTK2B, RYR1, RYR2, RYR3, SLC25A31, SLC25A4, SLC25A5, SLC25A6, SLC8A1, SLC8A2, SLC8A3, SPHK1, SPHK2, STIM1, STIM2, TACR1, TACR2, TACR3, TBXA2R, TNNC1, TNNC2, TRHR, VDAC1, VDAC2, VDAC3